Text mining of the figure suggests these Homo sapiens genes: TNFRSF11A, TNFSF11, WNT1, WNT2, WNT2B, WNT3, WNT3A, WNT4, WNT6, WNT7A, WNT7B, WNT8A, WNT8B, WNT9A, WNT9B, WNT10A, WNT10B, WNT11, WNT16, WNT5A, WNT5B, CXCL8, IL11, KDR, FLT1, FLT4, VEGFB, HIF1A, ARNT, MIA3

Caption: Interactions between tumor cells, bone microenvironment, and angiogenesis in bone metastases: This figure illustrates the complex interplay of cellular and molecular mechanisms involved in bone metastasis. Tumor cells in the bone microenvironment secrete interleukins (IL-8 and IL-11), which stimulate pre-osteoclasts’ maturation into osteoclasts. The receptor activator of nuclear factor kappa-B ligand (RANKL) expressed by osteoblasts binds to RANK on osteoclasts, promoting osteoclast activity and bone resorption. This process is crucial for the remodeling of the bone matrix and the establishment of metastases. Additionally, the Wnt signaling pathway, depicted in the bottom left, influences the regulation of osteoblast and osteoclast functions, critical for maintaining bone homeostasis and metastatic progression. The top right section highlights the role of angiogenesis in supporting tumor growth and metastasis, mediated by vascular endothelial growth factor (VEGF) and its receptors (VEGFRs), regulated through hypoxia-inducible factors (HIF-1α and HIF-1β). These interactions underscore potential biomarkers and therapeutic targets in managing bone metastases
Paper: Biomarker-Driven Approaches to Bone Metastases: From Molecular Mechanisms to Clinical Applications. Youssef Elshimy, et al. Biomedicines. 2025 May;13(5). PMC12109438, F2
Pathway figure: Interactions between tumor cells, bone microenvironment, and angiogenesis in bone metastases: This figure illustrates the complex interplay of cellular and molecular mechanisms involved in bone metastasis
